PBRM1: pathway-derived functional interactions
Reactome functional interaction network. Organism: Homo sapiens.

- PBRM1 is acted on by [expression control] EGR1, MYC.
- PBRM1 is functionally linked, without direction, to [same complex, shared input] ARID2, BRD7, PHF10, SMARCB1, SMARCC1, SMARCC2, SMARCD1, SMARCD2, SMARCD3, SMARCE1.
- PBRM1 is functionally linked, without direction, to [same complex] ACTB, ACTL6A, BCL7A, BCL7B, BCL7C, SMARCA2, SMARCA4.